Pathway figure: Representation of normal BRAF pathway
Paper: The multifaceted anti-cancer effects of BRAF-inhibitors. Laura Croce, et al. Oncotarget. 2019 Nov 12;10(61):6623-6640. PMC6859927, F1
Possible Homo sapiens genes, matched automatically to the figure's text: BRAF, POR, BAS

Caption: (A) Representation of normal BRAF pathway. The sequence of the cascade RAF-BRAF-MEK-ERK starting from the activation of Thyrosin kinase receptor, regulates normal cell differentiation and proliferation. (B) When BRAFV600E mutation occurs it will increase the activation of MEK and ERK which induce a more higher cancer cell proliferation. (C) The treatment which a given BRAF-inhibitor will reduce the increased activation of MEK (and consequently of ERK) by BRAFV600E mutation reducing also tumor cell proliferation.
